Receptor: H0Y8R2
Organism: Homo sapiens

Ligands in cell-cell communication lists:
1. NTN1 (Netrin-1): listed by OmniPath ligrecextra
2. NTN4 (Netrin-4): listed by OmniPath ligrecextra; PMID 17174565